# Crp regulon

Organism: Bacteroides dorei DSM 17855
Source: RegPrecise 3
Regulator type: Transcription factor
Regulation mode: activator
Size: 24 genes in 10 operons
Method: comparative genomics reconstruction; positions are relative to the first gene's start codon

Regulated operons:
Operon crp
  Site: ATTTGTGCTCTATAACACGGTT at -35 (score 4.1)
  crp (BACDOR_01607): transcriptional regulator, Crp/Fnr family
Operon susC_Crp-2-susD_Crp-2
  Site: AGATATGTTCAACAACATACTA at -338 (score 5.1)
  susC_Crp-2 (BACDOR_00155): putative outer membrane protein, probably involved in nutrient binding
  susD_Crp-2 (BACDOR_00154): Outer membrane polysaccharide binding protein for oligosaccharides
Operon PF09719
  Site: AAAAGTGTTGAATAACATAATT at -110 (score 4.6)
  PF09719 (BACDOR_00927): Putative redox-active protein (C_GCAxxG_C_C)
Operon PF10438
  Site: AGATATGCTGAAAAACATATAA at -58 (score 5.4)
  PF10438 (BACDOR_03939): Cyclo-malto-dextrinase C-terminal domain, involved in stabilisation of acitve sites
Operon PF01694-PF01694-PF03372-PF01432-secDF
  Site: TTTTCTGTTATATAACAGAATA at -71 (score 6.2)
  PF01694 (BACDOR_01705): Peptidase S54, rhomboid domain
  PF01694 (BACDOR_01704): Peptidase S54, rhomboid domain
  PF03372 (BACDOR_01703): Endonuclease/exonuclease/phosphatase
  PF01432 (BACDOR_01702): Peptidase M3A/M3B, thimet/oligopeptidase F
  secDF (BACDOR_01701): Preprotein translocase subunits SecD-SecF
Operon BACDOR_04003
  Site: TTTTAGGTTTAACAAATTAAAA at -33 (score 4.5)
  BACDOR_04003: hypothetical protein
Operon xylR-xylB-xylA
  Site: AATAGTGTTTTAGAACATAATA at -34 (score 4.8)
  xylR (BACDOR_00865): Predicted regulator of xylose utilization, NrtR family
  xylB (BACDOR_00866): Xylulose kinase (EC 2.7.1.17)
  xylA (BACDOR_00867): Xylose isomerase (EC 5.3.1.5)
Operon fucR-fucI-fucP
  Site: TCTTGTGTTATAAAACATACCA at -114 (score 5.1)
  fucR (BACDOR_02265): Transcriptional regulator of fucose utilization, GntR family
  fucI (BACDOR_02264): L-fucose isomerase (EC 5.3.1.25)
  fucP (BACDOR_02263): L-fucose permease
Operon serB
  Site: AAATATGTTATATAGCATAAAA at -116 (score 6.1)
  serB (BACDOR_02848): Phosphoserine phosphatase (EC 3.1.3.3)
Operon araM-araP-araR-araD-araA-araB
  Site: TTTTATGTTGCACAACATACTC at -104 (score 5.6)
  araM (BACDOR_03634): Aldose 1-epimerase (EC 5.1.3.3), L-arabinose mutarotase
  araP (BACDOR_03633): Predicted sodium-dependent arabinose transporter
  araR (BACDOR_03632): Predicted transcriptional regulator for arabinose utilization, NrtR family
  araD (BACDOR_03631): L-ribulose-5-phosphate 4-epimerase (EC 5.1.3.4)
  araA (BACDOR_03630): L-arabinose isomerase (EC 5.3.1.4)
  araB (BACDOR_03629): Ribulokinase (EC 2.7.1.16)

Regulator family: CRP
Regulator locus tag: BACDOR_01607
Regulog: Crp - Bacteroidaceae
